Target: LENEP
Organism: Homo sapiens
Identifier: Q9Y5L5
Protein name: Lens epithelial cell protein LEP503

Regulation collected from pathway and interaction resources:
- MYC (Myc proto-oncogene protein) induces transcription of LENEP [TFactS; PMID 11085504]

Intercellular roles and location: intracellular